# Wbscr22, Williams Beuren syndrome chromosome region 22 (Mus musculus)

Lipid-related gene in the LIPID MAPS Proteome Database (LMP002621). Gene ID 66138. UniProt Q148S9.

Synonyms: 1110003N24Rik
Map Location: 5 G2 5
GO function: methyltransferase activity (IEA); poly(A) RNA binding (IEA)
Domains: Methyltransferase type 11; S-adenosyl-L-methionine-dependent methyltransferase; Uncharacterised protein family, methyltransferase, Williams-Beuren syndrome